EC 2.4.1.368: oleanolate 3-O-glucosyltransferase

Reaction catalysed:
- oleanolate + UDP-alpha-D-glucose = oleanolate 3-O-beta-D-glucoside + UDP + H(+)
Other names: UGT73C10; UGT73C11
Comments:
- The enzyme has been characterized from the saponin-producing crucifer plant Barbarea vulgaris.
Class: Transferases (EC 2.-.-.-) > Glycosyltransferases (EC 2.4.-.-) > Hexosyltransferases (EC 2.4.1.-)
Rhea reactions: oleanolate + UDP-alpha-D-glucose = oleanolate 3-O-beta-D-glucoside + UDP + H(+) (RHEA:58024)

Swiss-Prot proteins (5 in 1 organisms):
- Barbarea vulgaris (Yellow rocket) (Erysimum barbarea): UGT73C10 (K4GKX2), UGT73C11 (K4GGT4), UGT73C12 (K4GIP0), UGT73C13 (K4GHS2), UGT1 (K4GHR9)
